Organism: Saccharomyces cerevisiae S288C
Source: Saccharomyces Genome Database

Activated targets (2):
- ERG9 (YHR190W), bifunctional farnesyl-diphosphate farnesyltransferase/squalene synthase: Northern assay
- ERG6 (YML008C), sterol 24-C-methyltransferase: Northern assay

Regulator: VHR2
Regulator gene: YER064C, Vhr2p
